EC 2.7.11.22: cyclin-dependent kinase (BRENDA) (part 10 of 23)

Inhibitors (-) (continued):
- (5Z)-2-[[2-(2-methoxyphenyl)ethyl]amino]-5-(quinolin-6-ylmethylidene)-1,3-thiazol-4(5H)-one; Homo sapiens [Chen 2007]
- (5Z)-2-[[2-(3-chlorophenyl)ethyl]amino]-5-(quinolin-6-ylmethylidene)-1,3-thiazol-4(5H)-one; Homo sapiens [Chen 2007]
- (5Z)-2-[[2-(3-fluorophenyl)ethyl]amino]-5-(quinolin-6-ylmethylidene)-1,3-thiazol-4(5H)-one; Homo sapiens [Chen 2007]
- (5Z)-2-[[2-(4-bromophenyl)ethyl]amino]-5-(quinolin-6-ylmethylidene)-1,3-thiazol-4(5H)-one; Homo sapiens [Chen 2007]
- (5Z)-2-[[2-(4-chlorophenyl)ethyl]amino]-5-(quinolin-6-ylmethylidene)-1,3-thiazol-4(5H)-one; Homo sapiens [Chen 2007]
- (5Z)-2-[[2-(4-fluorophenyl)ethyl]amino]-5-(quinolin-6-ylmethylidene)-1,3-thiazol-4(5H)-one; Homo sapiens [Chen 2007]
- (5Z)-2-[[2-(4-methoxyphenyl)ethyl]amino]-5-(quinolin-6-ylmethylidene)-1,3-thiazol-4(5H)-one; Homo sapiens [Chen 2007]
- (5Z)-2-[methyl(thiophen-2-ylmethyl)amino]-5-(quinolin-6-ylmethylidene)-1,3-thiazol-4(5H)-one; Homo sapiens [Chen 2007]
- (5Z)-5-(quinolin-6-ylmethylidene)-2-(thiophen-2-ylmethyl)-1,3-thiazol-4(5H)-one; Homo sapiens [Chen 2007]
- (5Z)-5-(quinolin-6-ylmethylidene)-2-[(2-thiophen-2-ylethyl)amino]-1,3-thiazol-4(5H)-one; Homo sapiens [Chen 2007]
- (5Z)-5-(quinolin-6-ylmethylidene)-2-[(thiophen-2-ylmethyl)amino]-1,3-thiazol-4(5H)-one; Homo sapiens [Chen 2007]
- (R)-roscovitine; Homo sapiens, Asteroidea [Gompel 2004, Malmstroem 2012, Leitch 2012, Ngompaza-Diarra 2012, Traquandi 2010]
- (R)-roscovitine (a membrane permeable cyclin-dependent kinase inhibitor); Rattus norvegicus [Ivanov 2008]
- (R)-roscovitine (specific inhibitor of CDK1, 2, 5, and 7); Homo sapiens [Leitch 2009]
- 1,2-di(2-pyridyl)-1H-pyrazolo[3,4-c]pyridazine; Homo sapiens, Marthasterias glacialis [Brana 2005]
- 1,2-dimethyl-1H-pyrazolo[3,4-c]pyridazine; Homo sapiens, Marthasterias glacialis [Brana 2005]
- 1,25-dihydroxyvitamin D3 (inhibition of CDK2 activity by 1,25-dihydroxyvitamin D3 is associated with decreased T160 phosphorylation, a residue whose phosphorylation in the nucleus is essential for CDK2 activity. 1,25-dihydroxyvitamin D3 increases the stability of the cyclin-dependent kinase inhibitor p27KIP1. Ectopic expression of cyclin E is sufficient to overcome 1,25-dihydroxyvitamin D3-mediated cytoplasmic mislocalization of CDK2 and all antiproliferative effects of 1,25-dihydroxyvitamin D3, yet endogenous levels of cyclin E or binding to CDK2 are not affected by 1,25-dihydroxyvitamin D3. Targeting CDK2 to the nucleus of 1,25-dihydroxyvitamin D3-sensitive cancer cells blocked G1 accumulation and growth inhibition by 1,25-dihydroxyvitamin D3); Homo sapiens [Flores 2010]
- 1-(1-acetylpiperidin-4-yl)-8-(cyclopentylamino)-4,5-dihydro-1Hpyrazolo[4,3-h]quinazoline-3-carboxamide; Homo sapiens [Traquandi 2010]
- 1-(4,5-diphenyl-1H-pyrazolo[3,4-c]pyridazin-3-yl)-3-ethylurea; Homo sapiens, Marthasterias glacialis [Brana 2005]
- 1-(4,5-diphenyl-1H-pyrazolo[3,4-c]pyridazin-3-yl)-3-phenylurea; Homo sapiens, Marthasterias glacialis [Brana 2005]
- 1-(5-cyclobutyl-thiazol-2-yl)-3-isoquinolin-5-yl-urea (competitive inhibitor); Homo sapiens [Liu 2008]
- 1-[4-[(5-fluoro-6,8-dimethyl-5,6-dihydroimidazo[1',5':1,2]pyrido[3,4-d]pyrimidin-2-yl)amino]phenyl]-N,N-dimethyl-L-prolinamide; Homo sapiens [Finlay 2008]
- 1-acetyl-3-amino-4,5-diphenyl-1H-pyrazolo[3,4-c]pyridazine; Homo sapiens, Marthasterias glacialis [Brana 2005]
- 1-amino-3H-dibenzo[f,h]pyrazolo[3,4-c]cinnoline; Homo sapiens, Marthasterias glacialis [Brana 2005]
- 1-benzyl-8-(cyclopentylamino)-4,5-dihydro-1H-pyrazolo[4,3-h]-quinazoline-3-carboxamide; Homo sapiens [Traquandi 2010]
- 1-methyl-8-([1-[(4-methylpiperazin-1-yl)carbonyl]piperidin-4-yl]amino)-4,5-dihydro-1H-pyrazolo[4,3-h]quinazoline-3-carboxamide; Homo sapiens [Traquandi 2010]
- 1-methyl-8-[(1-methylpiperidin-4-yl)amino]-4,5-dihydro-1Hpyrazolo[4,3-h]quinazoline-3-carboxamide; Homo sapiens [Traquandi 2010]
- 1-methyl-8-[(pyridin-2-ylmethyl)amino]-4,5-dihydro-1H-pyrazolo[4,3-h]quinazoline-3-carboxamide; Homo sapiens [Traquandi 2010]
- 1-methyl-8-[(pyridin-3-ylmethyl)amino]-4,5-dihydro-1H-pyrazolo[4,3-h]quinazoline-3-carboxamide; Homo sapiens [Traquandi 2010]
- 1-methyl-8-[(pyridin-4-ylmethyl)amino]-4,5-dihydro-1H-pyrazolo[4,3-h]quinazoline-3-carboxamide; Homo sapiens [Traquandi 2010]
- 1-methyl-8-[[1-(methylsulfonyl)piperidin-4-yl]amino]-4,5-dihydro-1H-pyrazolo[4,3-h]quinazoline-3-carboxamide; Homo sapiens [Traquandi 2010]
- 1-methyl-8-[[1-(phenylcarbonyl)piperidin-4-yl]amino]-4,5-dihydro-1H-pyrazolo[4,3-h]quinazoline-3-carboxamide; Homo sapiens [Traquandi 2010]
- 1-methyl-8-[[1-(phenylsulfonyl)piperidin-4-yl]amino]-4,5-dihydro-1H-pyrazolo[4,3-h]quinazoline-3-carboxamide; Homo sapiens [Traquandi 2010]
- 1-methyl-8-[[2-(morpholin-4-yl)ethyl]amino]-4,5-dihydro-1Hpyrazolo[4,3-h]quinazoline-3-carboxamide; Homo sapiens [Traquandi 2010]
- 1-methyl-8-[[2-(piperidin-1-yl)ethyl]amino]-4,5-dihydro-1Hpyrazolo[4,3-h]quinazoline-3-carboxamide; Homo sapiens [Traquandi 2010]
- 1-methyl-8-[[3-(4-methylpiperazin-1-yl)benzyl]amino]-4,5-dihydro-1H-pyrazolo[4,3-h]quinazoline-3-carboxamide; Homo sapiens [Traquandi 2010]
- 1-methyl-8-[[4-(4-methylpiperazin-1-yl)benzyl]amino]-4,5-dihydro-1H-pyrazolo[4,3-h]quinazoline-3-carboxamide; Homo sapiens [Traquandi 2010]
- 1-methyl-8-[[4-(methylsulfonyl)benzyl]amino]-4,5-dihydro-1H-pyrazolo[4,3-h]quinazoline-3-carboxamide; Homo sapiens [Traquandi 2010]
- 1-NMPP1 (inhibits Cdk7, selective inhibition of Cdk7 in G1 prevents activation but not formation of Cdk2/cyclin complexes and delays S phase. Inhibiting Cdk7 in G2 blocks entry to mitosis and disrupts Cdk1/cyclin B complex assembly); Homo sapiens [Larochelle 2007]
- 2,2'-[(6-([(4-methoxyphenyl)methyl]-amino)-9-(1-methylethyl)-9H-purin-2-yl)imino]bis(ethanol) (i.e. CVT-313, specific and potent inhibitor. Inhibits the growth of human lung carcinoma cell line A549 in a dose-dependent manner, with an IC50 of 0.0012 mM); Homo sapiens [Talapati 2020]
- 2,5-hexanedione (activities of CDK5 in cerebral cortex of 200 or 400 mg/kg 2,5-hexanedione-treated rats are significantly decreased in both the cytosolic and membrane fractions, CDK5 activities are significantly decreased in the cytosolic fraction of spinal cord cord in 200 and 400 mg/kg 2,5-hexanedione-treated rats); Rattus norvegicus [BRENDA reference 695204]
- 2-(2-chlorophenyl)-N-[5-(1,1-dioxidoisothiazolidin-2-yl)-1H-indazol-3-yl]acetamide; Homo sapiens [Lee 2008]
- 2-(3-bromophenyl)-N-[5-(1,1-dioxidoisothiazolidin-2-yl)-1H-indazol-3-yl]acetamide; Homo sapiens [Lee 2008]
- 2-(3-chloro-4-piperazin-1-yl-phenylamino)-8-cyclopentyl-5-methyl-8H-pyrido[2,3-d]pyrimidin-7-one; Homo sapiens [VanderWel 2005]
- 2-(3-chlorophenyl)-N-[5-(1,1-dioxidoisothiazolidin-2-yl)-1H-indazol-3-yl]acetamide; Homo sapiens [Lee 2008]
- 2-(4-aminophenyl)-N-[5-(1,1-dioxidoisothiazolidin-2-yl)-1H-indazol-3-yl]acetamide; Homo sapiens [Lee 2008]
- 2-(4-bromophenyl)-N-[5-(1,1-dioxidoisothiazolidin-2-yl)-1H-indazol-3-yl]acetamide; Homo sapiens [Lee 2008]
- 2-(4-chlorophenyl)-N-[5-(1,1-dioxidoisothiazolidin-2-yl)-1H-indazol-3-yl]acetamide; Homo sapiens [Lee 2008]
- 2-[(3,4-dimethoxyphenyl)amino]-8-ethylpyrido[2,3-d]pyrimidin-7(8H)-one; Homo sapiens [Malmstroem 2012]
- 2-[(3-amino-4,5-diphenyl-1H-pyrazolo[3,4-c]pyridazin-1-yl)methoxy]ethanol; Homo sapiens, Marthasterias glacialis [Brana 2005]
- 2-[(4-[4-[(5-fluoro-6,8-dimethyl-5,6-dihydroimidazo[1',5':1,2]pyrido[3,4-d]pyrimidin-2-yl)amino]phenyl]piperazin-1-yl)sulfonyl]-2-oxoethanol; Homo sapiens [Finlay 2008]
- 2-[(4-[4-[(6,8-dimethyl-5,6-dihydroimidazo[1',5':1,2]pyrido[3,4-d]pyrimidin-2-yl)amino]phenyl]piperazin-1-yl)sulfonyl]-1-(methylsulfanyl)-2-oxoethanol; Homo sapiens [Finlay 2008]
- 2-[(4-[4-[(6,8-dimethyl-5,6-dihydroimidazo[1',5':1,2]pyrido[3,4-d]pyrimidin-2-yl)amino]phenyl]piperazin-1-yl)sulfonyl]-2-oxoethanol; Homo sapiens [Finlay 2008]
- 2-[2-(3-amino-4,5-diphenyl-1H-pyrazolo[3,4-c]pyridazin-1-yl)ethoxy]ethanol; Homo sapiens, Marthasterias glacialis [Brana 2005]
- 2-[4-(4-acetyl-piperazin-1-yl)-phenylamino]-8-cyclopentyl-5-methyl-8H-pyrido[2,3-d]pyrimidin-7-one; Homo sapiens [VanderWel 2005]
- 2-[4-(diethylamino)phenyl]-N-[5-(1,1-dioxidoisothiazolidin-2-yl)-1H-indazol-3-yl]acetamide; Homo sapiens [Lee 2008]
- 2-[4-(dimethylamino)phenyl]-N-[5-(1,1-dioxidoisothiazolidin-2-yl)-1H-indazol-3-yl]acetamide; Homo sapiens [Lee 2008]
- 2-biphenyl-4-yl-N-[5-(1,1-dioxidoisothiazolidin-2-yl)-1H-indazol-3-yl]acetamide; Homo sapiens [Lee 2008]
- 3-[[(2,2-dioxido-1,3-dihydro-2-benzothien-5-yl)amino]methylene]-5-(1,3-oxazol-5-yl)-1,3-dihydro-2H-indol-2-one; Homo sapiens [Furet 2003]
- 3-[[4-([[amino(imino)methyl]amino]sulfonyl)anilino]methylene]-2-oxo-2,3-dihydro-1H-indole; Homo sapiens [Furet 2003]
- 3-acetamide-1-acetyl-4,5-diphenyl-1H-pyrazolo[3,4-c]-pyridazine; Homo sapiens, Marthasterias glacialis [Brana 2005]
- 3-acetamide-4,5-diphenyl-1H-pyrazolo[3,4-c]pyridazine; Homo sapiens, Marthasterias glacialis [Brana 2005]
- 3-amino-1-benzyl-4,5-diphenyl-1H-pyrazolo[3,4-c]pyridazine; Homo sapiens, Marthasterias glacialis [Brana 2005]
- 3-amino-4,5-bis(p-aminophenyl)-1H-pyrazolo[3,4-c]-pyridazine; Homo sapiens, Marthasterias glacialis [Brana 2005]
- 3-amino-4,5-bis(p-methoxyphenyl)-1H-pyrazolo[3,4-c]-pyridazine; Homo sapiens, Marthasterias glacialis [Brana 2005]
- 3-amino-4,5-bis(p-nitrophenyl)-1H-pyrazolo[3,4-c]pyridazine; Homo sapiens, Marthasterias glacialis [Brana 2005]
- 3-amino-4,5-bis(p-tert-butylphenyl)-1H-pyrazolo[3,4-c]-pyridazine; Homo sapiens, Marthasterias glacialis [Brana 2005]
- 3-amino-4,5-bis(p-trifluoromethylphenyl)-1H-pyrazolo-[3,4-c]pyridazine; Homo sapiens, Marthasterias glacialis [Brana 2005]
- 3-amino-4,5-di(2-furyl)-1H-pyrazolo[3,4-c]pyridazine; Homo sapiens, Marthasterias glacialis [Brana 2005]
- 3-amino-4-phenyl-1H-pyrazolo[3,4-c]pyridazine; Homo sapiens, Marthasterias glacialis [Brana 2005]
- 3-amino-5-(2-furyl)-1H-pyrazolo[3,4-c]pyridazine; Homo sapiens, Marthasterias glacialis [Brana 2005]
- 3-amino-5-methyl-4-phenyl-1H-pyrazolo[3,4-c]pyridazine; Homo sapiens, Marthasterias glacialis [Brana 2005]
- 3-amino-5-phenyl-1H-pyrazolo[3,4-c]pyridazine; Homo sapiens, Marthasterias glacialis [Brana 2005]
- 3-isopropyl-5(R)-(2-hydroxypropyl)amino-7-[4-(2-pyridyl)benzyl]amino-1(2)H-pyrazolo[4,3-d]pyrimidine; Homo sapiens [Vymetalova 2016]
- 3-isopropyl-5(R)-[1-(hydroxymethyl)propyl]amino-7-[4-(2-pyridyl)benzyl]amino-1(2)H-pyrazolo[4,3-d]pyrimidine; Homo sapiens [Vymetalova 2016]
- 3-isopropyl-5,7-di[4-(2-pyridyl)benzyl]amino-1(2)H-pyrazolo[4,3-d]pyrimidine; Homo sapiens [Vymetalova 2016]
- 3-isopropyl-5-(2,3-dihydroxypropyl)amino-7-[4-(2-pyridyl)benzyl]amino-1(2)H-pyrazolo[4,3-d]pyrimidine; Homo sapiens [Vymetalova 2016]
- 3-isopropyl-5-(2-aminoethyl)amino-7-[4-(2-pyridyl)benzyl]amino-1(2)H-pyrazolo[4,3-d]pyrimidine; Homo sapiens [Vymetalova 2016]
- 3-isopropyl-5-(2-hydroxy-2-methylpropyl)amino-7-[4-(2-pyridyl)benzyl]amino-1(2)H-pyrazolo[4,3-d]pyrimidine; Homo sapiens [Vymetalova 2016]
- 3-isopropyl-5-(2-hydroxyethyl)amino-7-[4-(2-pyridyl)benzyl]amino-1(2)H-pyrazolo[4,3-d]pyrimidine; Homo sapiens [Vymetalova 2016]
- 3-isopropyl-5-(3-amino-2-hydroxypropyl)amino-7-[4-(2-pyridyl)benzyl]amino-1(2)H-pyrazolo[4,3-d]pyrimidine; Homo sapiens [Vymetalova 2016]
- 3-isopropyl-5-(4-methoxybenzyl)amino-7-[4-(2-pyridyl)benzyl]amino-1(2)H-pyrazolo[4,3-d]pyrimidine; Homo sapiens [Vymetalova 2016]
- 3-isopropyl-5-(N-morpholinyl)-7-[4-(2-pyridyl)benzyl]amino-1(2)H-pyrazolo[4,3-d]pyrimidine; Homo sapiens [Vymetalova 2016]
- 3-isopropyl-5-(piperazin-1-yl)-7-[4-(2-pyridyl)benzyl]amino-1(2)H-pyrazolo[4,3-d]pyrimidine; Homo sapiens [Vymetalova 2016]
- 3-isopropyl-5-(thiomorpholinyl)-7-[4-(2-pyridyl)benzyl]amino-1(2)H-pyrazolo[4,3-d]pyrimidine; Homo sapiens [Vymetalova 2016]
- 3-isopropyl-5-(trans-2-aminocyclohexyl)amino-7-[4-(2-pyridyl)benzyl]amino-1(2)H-pyrazolo[4,3-d]pyrimidine; Homo sapiens [Vymetalova 2016]
- 3-isopropyl-5-(trans-4-aminocyclohexyl)amino-7-[4-(2-pyridyl)benzyl]amino-1(2)H-pyrazolo[4,3-d]pyrimidine; Homo sapiens [Vymetalova 2016]
- 3-isopropyl-5-[2-(2-hydroxyethyl)piperidin-1-yl]-7-[4-(2-pyridyl)benzyl]amino-1(2)H-pyrazolo[4,3-d]pyrimidine; Homo sapiens [Vymetalova 2016]
- 3-isopropyl-5-[2-(dimethylamino)ethyl]amino-7-[4-(2-pyridyl)benzyl]amino-1(2)H-pyrazolo[4,3-d]pyrimidine; Homo sapiens [Vymetalova 2016]
- 3-isopropyl-5-[4-(2-hydroxyethyl)piperazin-1-yl]-7-[4-(2-pyridyl)benzyl]amino-1(2)H-pyrazolo[4,3-d]pyrimidine; Homo sapiens [Vymetalova 2016]
- 3-isopropyl-5-methylsulfanyl-7-[4-(2-pyridyl)benzyl]amino-1(2)H-pyrazolo[4,3-d]pyrimidine; Homo sapiens [Vymetalova 2016]
- 3-isopropyl-5-methylsulfonyl-7-[4-(2-pyridyl)benzyl]amino-1(2)H-pyrazolo[4,3-d]pyrimidine; Homo sapiens [Vymetalova 2016]
- 3-isopropyl-7-[4-(2-pyridyl)benzyl]amino-1(2)H-pyrazolo[4,3-d]pyrimidine; Homo sapiens [Vymetalova 2016]
- 4-(1,3-benzothiazol-2-yl)-N-(1,3-thiazol-2-yl)thiophene-2-sulfonamide; Homo sapiens [Malmstroem 2012]
- 4-(1,3-benzothiazol-2-yl)-N-(2-fluoroethyl)thiophene-2-sulfonamide (poor inhibition of cdk5/p25); Homo sapiens [Malmstroem 2012]
- 4-(1,3-benzothiazol-2-yl)-N-(4,5-dimethyl-1,3-thiazol-2-yl)thiophene-2-sulfonamide; Homo sapiens [Malmstroem 2012]
- 4-(1,3-benzothiazol-2-yl)-N-(4-methylpyridin-2-yl)thiophene-2-sulfonamide; Homo sapiens [Malmstroem 2012]
- 4-(1,3-benzothiazol-2-yl)-N-(5-hydroxypyridin-2-yl)thiophene-2-sulfonamide; Homo sapiens [Malmstroem 2012]
- 4-(1,3-benzothiazol-2-yl)-N-(pyridin-2-ylmethyl)thiophene-2-sulfonamide; Homo sapiens [Malmstroem 2012]
- 4-(1,3-benzothiazol-2-yl)-N-[5-(morpholin-4-yl)pyridin-2-yl]thiophene-2-sulfonamide; Homo sapiens [Malmstroem 2012]
- 4-(1,3-benzothiazol-2-yl)-N-hydroxythiophene-2-sulfonamide; Homo sapiens [Malmstroem 2012]
- 4-(1,3-benzothiazol-2-yl)thiophene-2-sulfonamide (binds to Ile10 and Asp86 in the active site of cdk2); Homo sapiens [Malmstroem 2012]
- 4-(1,4-dioxo-1,4-dihydro-naphthalen-2-ylamino)-N-(2-hydroxy-ethyl)-benzenesulfonamide; Homo sapiens [Furet 2003]
- 4-(1-ethyl-2-methyl-1H-imidazol-5-yl)-N-[4-(methylsulfonyl)phenyl]pyrimidin-2-amine; Homo sapiens [Anderson 2008]
- 4-(6-acetyl-1,3-benzothiazol-2-yl)thiophene-2-sulfonamide (poor inhibition of cdk2/cyclin E); Homo sapiens [Malmstroem 2012]
- 4-(6-amino-4-cyclohexylmethoxy-5-nitrosopyrimidin-2-ylamino)-benzenesulfonamide; Homo sapiens [Marchetti 2007]
- 4-(6-amino-4-cyclohexylmethoxy-5-nitrosopyrimidin-2-ylamino)-N-(2,3-dihydroxypropyl)-benzenesulfonamide; Homo sapiens [Marchetti 2007]
- 4-(6-amino-4-cyclohexylmethoxy-5-nitrosopyrimidin-2-ylamino)-N-(2-hydroxyethyl)benzenesulfonamide; Homo sapiens [Marchetti 2007]
- 4-(6-chloro-1,3-benzothiazol-2-yl)thiophene-2-sulfonamide; Homo sapiens [Malmstroem 2012]
- 4-(6-fluoro-1,3-benzothiazol-2-yl)thiophene-2-sulfonamide; Homo sapiens [Malmstroem 2012]
- 4-(6-methyl-1,3-benzothiazol-2-yl)thiophene-2-sulfonamide; Homo sapiens [Malmstroem 2012]
- 4-(6-nitro-1,3-benzothiazol-2-yl)thiophene-2-sulfonamide; Homo sapiens [Malmstroem 2012]
- 4-[(4-imidazo[1,2-a]pyridin-3-ylpyrimidin-2-yl)amino]-N-(2-methoxyethyl)benzenesulfonamide; Homo sapiens [Anderson 2008]
- 4-[(4-imidazo[1,2-a]pyridin-3-ylpyrimidin-2-yl)amino]benzenesulfonamide; Homo sapiens [Anderson 2008]
- 4-[(4-imidazo[1,2-b]pyridazin-3-ylpyrimidin-2-yl)amino]-N-methylbenzenesulfonamide; Homo sapiens [Anderson 2008]
- 4-[2-(5-bromo-2-oxo-1,2-dihydro-3H-indol-3-ylidene)hydrazino]benzenesulfonamide; Homo sapiens [Furet 2003]
- 4-[2-methyl-1-(1-methylethyl)-1H-imidazol-5-yl]-N-(4-[[3-(1,3-oxazetidin-3-yl)propyl]sulfonyl]phenyl)pyrimidin-2-amine; Homo sapiens [Anderson 2008]
- 4-[2-methyl-1-(1-methylethyl)-1H-imidazol-5-yl]-N-[4-(methylsulfonyl)phenyl]pyrimidin-2-amine; Homo sapiens [Anderson 2008]
- 4-[2-methyl-1-(1-methylethyl)-1H-imidazol-5-yl]-N-[4-(propylsulfonyl)phenyl]pyrimidin-2-amine; Homo sapiens [Anderson 2008]
- 4-[2-methyl-1-(1-methylethyl)-1H-imidazol-5-yl]-N-[4-[(tetrahydrofuran-2-ylmethyl)sulfonyl]phenyl]pyrimidin-2-amine; Homo sapiens [Anderson 2008]
- 4-[4-(8-cyclopentyl-5-methyl-7-oxo-7,8-dihydro-pyrido-[2,3-d]pyrimidin-2-ylamino)-phenyl]-piperazine-1-carbaldehyde; Homo sapiens [VanderWel 2005]
- 4-[4-(8-cyclopentyl-5-methyl-7-oxo-7,8-dihydro-pyrido-[2,3-d]pyrimidin-2-ylamino)-phenyl]-piperazine-1-carboxylic acid tert-butyl ester; Homo sapiens [VanderWel 2005]
- 4-[4-(8-cyclopentyl-7-oxo-5-trifluoromethyl-7,8-dihydropyrido[2,3-d]pyrimidin-2-ylamino)-phenyl]-piperazine-1-carboxylic acid tert-butyl ester; Homo sapiens [VanderWel 2005]
- 4-[7-(4-chloro-3-fluorophenyl)-1,3-benzothiazol-2-yl]thiophene-2-sulfonamide; Homo sapiens [Malmstroem 2012]
- 4-[7-(4-fluorophenyl)-1,3-benzothiazol-2-yl]thiophene-2-sulfonamide (poor inhibition of cdk2/cyclin E); Homo sapiens [Malmstroem 2012]
- 4-[[(2-oxo-1,2-dihydro-3H-indol-3-ylidene)methyl]amino]-N-(1,3-thiazol-2-yl)benzenesulfonamide; Homo sapiens [Furet 2003]
- 4-[[(7-oxo-6,7-dihydro-8H-[1,3]thiazolo[5,4-e]indol-8-ylidene)methyl]amino]-N-(2-pyridinyl)benzenesulfonamide; Homo sapiens [Furet 2003]
- 4-[[4-(1,2-dimethyl-1H-imidazol-5-yl)pyrimidin-2-yl]amino]-N-(2-methoxyethyl)-N-methylbenzenesulfonamide; Homo sapiens [Anderson 2008]
- 4-[[4-(1,2-dimethyl-1H-imidazol-5-yl)pyrimidin-2-yl]amino]-N-(2-methoxyethyl)benzenesulfonamide; Homo sapiens [Anderson 2008]
- 4-[[4-(1,2-dimethyl-1H-imidazol-5-yl)pyrimidin-2-yl]amino]-N-[3-(1-methylethoxy)propyl]benzenesulfonamide; Homo sapiens [Anderson 2008]
- 4-[[4-(1,2-dimethyl-1H-imidazol-5-yl)pyrimidin-2-yl]amino]-N-methylbenzenesulfonamide; Homo sapiens [Anderson 2008]
- 4-[[4-(1,2-dimethyl-1H-imidazol-5-yl)pyrimidin-2-yl]amino]benzenesulfonamide; Homo sapiens [Anderson 2008]
- 4-[[4-(1-cyclopentyl-2-methyl-1H-imidazol-5-yl)pyrimidin-2-yl]amino]-N-(2-methoxyethyl)benzenesulfonamide; Homo sapiens [Anderson 2008]
- 4-[[4-(1-cyclopropyl-2-methyl-1H-imidazol-5-yl)pyrimidin-2-yl]amino]-N-(2-methoxyethyl)benzenesulfonamide; Homo sapiens [Anderson 2008]
- 4-[[4-(1-ethyl-2-methyl-1H-imidazol-5-yl)pyrimidin-2-yl]amino]-N-(2-methoxyethyl)benzenesulfonamide; Homo sapiens [Anderson 2008]
- 4-[[4-amino-6-(cyclohexylmethoxy)-5-nitrosopyrimidin-2-yl]amino]-N,N-diethylbenzamide; Homo sapiens [Marchetti 2007]
- 4-[[4-amino-6-(cyclohexylmethoxy)-5-nitrosopyrimidin-2-yl]amino]-N,N-diethylbenzenesulfonamide; Homo sapiens [Marchetti 2007]
- 4-[[4-amino-6-(cyclohexylmethoxy)-5-nitrosopyrimidin-2-yl]amino]-N,N-dimethylbenzamide; Homo sapiens [Marchetti 2007]
- 4-[[4-amino-6-(cyclohexylmethoxy)-5-nitrosopyrimidin-2-yl]amino]-N-(2-hydroxypropyl)benzenesulfonamide; Homo sapiens [Marchetti 2007]
- 4-[[4-amino-6-(cyclohexylmethoxy)-5-nitrosopyrimidin-2-yl]amino]-N-(tetrahydrofuran-2-ylmethyl)benzenesulfonamide; Homo sapiens [Marchetti 2007]
- 4-[[4-amino-6-(cyclohexylmethoxy)-5-nitrosopyrimidin-2-yl]amino]-N-1,3-thiazol-2-ylbenzenesulfonamide; Homo sapiens [Marchetti 2007]
- 4-[[4-amino-6-(cyclohexylmethoxy)-5-nitrosopyrimidin-2-yl]amino]phenol; Homo sapiens [Marchetti 2007]
- 4-[[4-amino-6-(cyclohexylmethoxy)pyrimidin-2-yl]amino]-N,N-diethylbenzamide (29% inhibition at 0.001 mM); Homo sapiens [Marchetti 2007]
- 4-[[4-amino-6-(cyclohexylmethoxy)pyrimidin-2-yl]amino]-N,N-diethylbenzenesulfonamide (33% inhibition at 0.01 mM); Homo sapiens [Marchetti 2007]
- 4-[[4-amino-6-(cyclohexylmethoxy)pyrimidin-2-yl]amino]-N,N-dimethylbenzamide (49% inhibition at 0.1 mM); Homo sapiens [Marchetti 2007]
- 4-[[4-amino-6-(cyclohexylmethoxy)pyrimidin-2-yl]amino]benzamide; Homo sapiens [Marchetti 2007]
- 4-amino-1-tert-butyl-3-(1'-naphthylmethyl)pyrazolo[3,4-d]pyrimidine; Arabidopsis thaliana [Harashima 2016]
- 4-chloro-N-(cis-3-[4-[(naphthalen-1-ylacetyl)amino]-1H-imidazol-1-yl]cyclobutyl)benzamide; Homo sapiens [Malmstroem 2012]
- 5,6-dichloro-1-beta-D-ribofuranosyl benzimidazole (cdk9 inhibitor); Homo sapiens [Mohapatra 2009]
- 5,6-dichloro-1-beta-D-ribofuranosyl-benzimidazole; Homo sapiens [Albert 2014]
- 5,6-dichloro-1-beta-D-ribofuranosylbenzimidazole (specific CDK7 and 9 inhibition drives resolution of neutrophil-dominant inflammation); Homo sapiens [Leitch 2012]
- 5-fluoro-6,8-dimethyl-N-(4-morpholin-4-ylphenyl)-5,6-dihydroimidazo[1',5':1,2]pyrido[3,4-d]pyrimidin-2-amine; Homo sapiens [Finlay 2008]
- 6,7-dimethoxy-N-(3hydroxyphenyl)quinazolin-4-amine; Homo sapiens [Furet 2003]
- 6,8-dimethyl-N-(4-morpholin-4-ylphenyl)-5,6-dihydroimidazo[1',5':1,2]pyrido[3,4-d]pyrimidin-2-amine; Homo sapiens [Finlay 2008]
- 6,8-dimethyl-N-[4-[4-(methylsulfonyl)piperazin-1-yl]phenyl]-5,6-dihydroimidazo[1',5':1,2]pyrido[3,4-d]pyrimidin-2-amine; Homo sapiens [Finlay 2008]
- 6-(cyclohexylmethoxy)-N2-(3-methoxyphenyl)-5-nitrosopyrimidine-2,4-diamine; Homo sapiens [Marchetti 2007]
- 6-(cyclohexylmethoxy)-N2-(4-methoxyphenyl)-5-nitrosopyrimidine-2,4-diamine; Homo sapiens [Marchetti 2007]
- 6-(cyclohexylmethoxy)-N2-[3-(methylsulfanyl)phenyl]-5-nitrosopyrimidine-2,4-diamine; Homo sapiens [Marchetti 2007]
- 6-(cyclohexylmethoxy)-N2-[3-(methylsulfanyl)phenyl]pyrimidine-2,4-diamine; Homo sapiens [Marchetti 2007]
- 6-(cyclohexylmethoxy)-N2-[4-(methylsulfanyl)phenyl]-5-nitrosopyrimidine-2,4-diamine; Homo sapiens [Marchetti 2007]
- 6-acetyl-8-cyclopentyl-5-methyl-2-(4-piperazin-1-ylphenylamino)-8H-pyrido[2,3-d]pyrimidin-7-one; Homo sapiens [VanderWel 2005]
- 6-bromo-8-cyclopentyl-5-methyl-2-(4-piperazin-1-ylphenylamino)-8H-pyrido[2,3-d]pyrimidin-7-one; Homo sapiens [VanderWel 2005]
- 6-chloro-8-cyclopentyl-5-methyl-2-(4-piperazin-1-ylphenylamino)-8H-pyrido[2,3-d]pyrimidin-7-one; Homo sapiens [VanderWel 2005]
- 6-dimethylamino purine (potent inhibitor of CDK1/cyclin B); Homo sapiens [Leitch 2009]
- 8-(1-ethyl-propyl)-5-methyl-2-(4-piperazin-1-yl-phenylamino)-8H-pyrido[2,3-d]pyrimidin-7-one; Homo sapiens [VanderWel 2005]
- 8-(benzylamino)-1-methyl-4,5-dihydro-1H-pyrazolo[4,3-h]quinazoline-3-carboxamide; Homo sapiens [Traquandi 2010]
- 8-(cyclohexylamino)-1-methyl-4,5-dihydro-1H-pyrazolo[4,3-h]-quinazoline-3-carboxamide; Homo sapiens [Traquandi 2010]
- 8-(cyclohexylamino)-N-1-dimethyl-4,5-dihydro-1H-pyrazolo-[4,3-h]quinazoline-3-carboxamide; Homo sapiens [Traquandi 2010]
- 8-(cyclopentylamino)-1-(2,2,2-trifluoroethyl)-4,5-dihydro-1Hpyrazolo[4,3-h]quinazoline-3-carboxamide; Homo sapiens [Traquandi 2010]
- 8-(cyclopentylamino)-1-(2-hydroxyethyl)-4,5-dihydro-1H-pyrazolo[4,3-h]quinazoline-3-carboxamide; Homo sapiens [Traquandi 2010]
- 8-(cyclopentylamino)-1-(4-methoxyphenyl)-4,5-dihydro-1Hpyrazolo[4,3-h]quinazoline-3-carboxamide; Homo sapiens [Traquandi 2010]
- 8-(cyclopentylamino)-1-(4-sulfamoylphenyl)-4,5-dihydro-1Hpyrazolo[4,3-h]quinazoline-3-carboxamide; Homo sapiens [Traquandi 2010]
- 8-(cyclopentylamino)-1-(pyridin-2-yl)-4,5-dihydro-1H-pyrazolo[4,3-h]quinazoline-3-carboxamide; Homo sapiens [Traquandi 2010]
- 8-(cyclopentylamino)-1-methyl-4,5-dihydro-1H-pyrazolo[4,3-h]quinazoline-3-carboxamide; Homo sapiens [Traquandi 2010]
- 8-(cyclopentylamino)-1-phenyl-4,5-dihydro-1H-pyrazolo[4,3-h]-quinazoline-3-carboxamide; Homo sapiens [Traquandi 2010]
- 8-(cyclopentylamino)-N-1-dimethyl-4,5-dihydro-1H-pyrazolo-[4,3-h]quinazoline-3-carboxamide; Homo sapiens [Traquandi 2010]
- 8-(cyclopentylamino)-N-[1-(dimethylamino)propan-2-yl]-1-methyl-4,5-dihydro-1H-pyrazolo[4,3-h]quinazoline-3-carboxamide; Homo sapiens [Traquandi 2010]
- 8-(cyclopentylamino)-N-[2-(dimethylamino)ethyl]-N-1-dimethyl-4,5-dihydro-1H-pyrazolo[4,3-h]quinazoline-3-carboxamide; Homo sapiens [Traquandi 2010]
- 8-(cyclopentylamino)-N-hydroxy-N,1-dimethyl-4,5-dihydro-1H-pyrazolo[4,3-h]quinazoline-3-carboxamide; Homo sapiens [Traquandi 2010]
- 8-(cyclopentylamino)-N-methyl-1-(1-methylpiperidin-4-yl)-4,5-dihydro-1H-pyrazolo[4,3-h]quinazoline-3-carboxamide; Homo sapiens [Traquandi 2010]
- 8-[(1-acetylpiperidin-4-yl)amino]-1-methyl-4,5-dihydro-1H-pyrazolo[4,3-h]quinazoline-3-carboxamide; Homo sapiens [Traquandi 2010]
- 8-[(1-acetylpiperidin-4-yl)amino]-N,1-dimethyl-4,5-dihydro-1H-pyrazolo[4,3-h]quinazoline-3-carboxamide; Homo sapiens [Traquandi 2010]
- 8-[(1-acetylpiperidin-4-yl)amino]-N,1-dimethyl-4,5-dihydro-1Hpyrazolo[4,3-h]quinazoline-3-carboxamide; Homo sapiens [Traquandi 2010]
- 8-[(1-ethylpiperidin-4-yl)amino]-1-methyl-4,5-dihydro-1H-pyrazolo[4,3-h]quinazoline-3-carboxamide; Homo sapiens [Traquandi 2010]
- 8-[(2-hydroxyethyl)amino]-1-methyl-4,5-dihydro-1H-pyrazolo-[4,3-h]quinazoline-3-carboxamide; Homo sapiens [Traquandi 2010]
- 8-[(3-methoxybenzyl)amino]-1-methyl-4,5-dihydro-1H-pyrazolo[4,3-h]quinazoline-3-carboxamide; Homo sapiens [Traquandi 2010]
- 8-[(4-bromobenzyl)amino]-1-methyl-4,5-dihydro-1H-pyrazolo-[4,3-h]quinazoline-3-carboxamide; Homo sapiens [Traquandi 2010]
- 8-[(4-methoxybenzyl)amino]-1-methyl-4,5-dihydro-1H-pyrazolo[4,3-h]quinazoline-3-carboxamide; Homo sapiens [Traquandi 2010]
- 8-[[4-(acetylamino)benzyl]amino]-1-methyl-4,5-dihydro-1Hpyrazolo[4,3-h]quinazoline-3-carboxamide; Homo sapiens [Traquandi 2010]
- 8-amino-1-methyl-4,5-dihydro-1H-pyrazolo[4,3-h]quinazoline-3-carboxamide; Homo sapiens [Traquandi 2010]
- 8-cyclopentyl-2-(4-[1,4]diazepan-1-yl-phenylamino)-5-methyl-8H-pyrido[2,3-d]pyrimidin-7-one; Homo sapiens [VanderWel 2005]
- 8-cyclopentyl-2-(4-morpholin-4-yl-phenylamino)-8Hpyrido[2,3-d]pyrimidin-7-one; Homo sapiens [VanderWel 2005]
- 8-cyclopentyl-2-(4-piperazin-1-yl-phenylamino)-5-trifluoromethyl-8H-pyrido[2,3-d]pyrimidin-7-one; Homo sapiens [VanderWel 2005]
- 8-cyclopentyl-2-(4-piperazin-1-yl-phenylamino)-8Hpyrido[2,3-d]pyrimidin-7-one; Homo sapiens [VanderWel 2005]
- 8-cyclopentyl-2-(4-piperidin-1-yl-phenylamino)-8Hpyrido[2,3-d]pyrimidin-7-one; Homo sapiens [VanderWel 2005]
- 8-cyclopentyl-2-[4-(3,3-dimethyl-piperazin-1-yl)-phenylamino]-5-methyl-8H-pyrido[2,3-d]pyrimidin-7-one; Homo sapiens [VanderWel 2005]
- 8-cyclopentyl-2-[4-(3,5-dimethyl-piperazin-1-yl)-phenylamino]-5-methyl-8H-pyrido[2,3-d]pyrimidin-7-one; Homo sapiens [VanderWel 2005]
- 8-cyclopentyl-2-[4-(3-hydroxy-pyrrolidin-1-yl)-phenylamino]-5-methyl-8H-pyrido[2,3-d]pyrimidin-7-one; Homo sapiens [VanderWel 2005]
- 8-cyclopentyl-2-{4-[4-(3-hydroxy-propyl)-piperidin-1-yl]-phenylamino}-5-methyl-8H-pyrido[2,3-d]pyrimidin-7-one; Homo sapiens [VanderWel 2005]
- 8-cyclopentyl-5,6-dimethyl-2-(4-piperazin-1-yl-phenylamino)-8H-pyrido[2,3-d]pyrimidin-7-one; Homo sapiens [VanderWel 2005]
- 8-cyclopentyl-5-ethyl-2-(4-piperazin-1-yl-phenylamino)-8H-pyrido[2,3-d]pyrimidin-7-one; Homo sapiens [VanderWel 2005]
- 8-cyclopentyl-5-methyl-2-(4-morpholin-4-yl-phenylamino)-8H-pyrido[2,3-d]pyrimidin-7-one; Homo sapiens [VanderWel 2005]
- 8-cyclopentyl-5-methyl-2-(4-piperazin-1-yl-phenylamino)-8H-pyrido[2,3-d]pyrimidin-7-one; Homo sapiens [VanderWel 2005]
- 8-cyclopentyl-5-methyl-2-(4-piperidin-1-yl-phenylamino)-8H-pyrido[2,3-d]pyrimidin-7-one; Homo sapiens [VanderWel 2005]
- 8-cyclopentyl-5-methyl-2-[4-(4-methyl-piperazin-1-yl)-phenylamino]-8H-pyrido[2,3-d]pyrimidin-7-one; Homo sapiens [VanderWel 2005]
- 8-cyclopentyl-5-methyl-7-oxo-2-(4-piperazin-1-yl-phenylamino)-7,8-dihydro-pyrido[2,3-d]pyrimidine-6-carboxylic acid; Homo sapiens [VanderWel 2005]
- 8-cyclopentyl-5-methyl-7-oxo-2-(4-piperazin-1-yl-phenylamino)-7,8-dihydro-pyrido[2,3-d]pyrimidine-6-carboxylic acid ethyl ester; Homo sapiens [VanderWel 2005]
- 8-cyclopentyl-5-methyl-7-oxo-2-(4-piperazin-1-yl-phenylamino)-7,8-dihydro-pyrido[2,3-d]pyrimidine-6-carboxylic acid methyl ester; Homo sapiens [VanderWel 2005]
- 8-cyclopentyl-6-ethyl-5-methyl-2-(4-piperazin-1-yl-phenylamino)-8H-pyrido[2,3-d]pyrimidin-7-one; Homo sapiens [VanderWel 2005]
- 8-cyclopentyl-6-fluoro-5-methyl-2-(4-piperazin-1-ylphenylamino)-8H-pyrido[2,3-d]pyrimidin-7-one; Homo sapiens [VanderWel 2005]
- 8-cyclopentyl-6-iodo-5-methyl-2-(4-piperazin-1-yl-phenylamino)-8H-pyrido[2,3-d]pyrimidin-7-one; Homo sapiens [VanderWel 2005]
- 8-ethyl-2-[4-(4-methylpiperazin-1-yl)phenylamino]-8H-pyrido[2,3-d]pyrimidin-7-one; Homo sapiens [Furet 2003]
- 8-isopropyl-5-methyl-2-(4-piperazin-1-yl-phenylamino)-8H-pyrido[2,3-d]pyrimidin-7-one; Homo sapiens [VanderWel 2005]
- [(2R)-1-[[4-(1,3-benzothiazol-2-yl)thiophen-2-yl]sulfonyl]pyrrolidin-2-yl]methanol (poor inhibition of cdk2/cyclin E); Homo sapiens [Malmstroem 2012]
- [8-(cyclopentylamino)-1-methyl-4,5-dihydro-1H-pyrazolo[4,3-h]quinazolin-3-yl](4-methylpiperazin-1-yl)methanone; Homo sapiens [Traquandi 2010]
- actinomycin D (is less effective than 1-NMPP1 at inhibiting Cdk2 T loop phosphorylation); Homo sapiens [Larochelle 2007]
- aloisine-A; Homo sapiens [Malmstroem 2012]
- alsterpaullone; Homo sapiens [Gompel 2004, Leitch 2009]
- alsterpaullone (95% inhibition of CDK2 at 0.01 mM); Homo sapiens [Bain 2003]
- aminopurvalanol; Homo sapiens [Gompel 2004, Leitch 2009]
- AMP (competitive inhibitor); Homo sapiens [Liu 2008]
- anilinopyrimidine 32; Homo sapiens [Wang 2008a]
- apigenin (a flavonoid inhibitor of CDK6, CDK5, and CDK1); Homo sapiens [Lu 2005]
- arylazopyrazole 31b; Homo sapiens [Wang 2008a]
- BMS-387032; Homo sapiens [Traquandi 2010]
- BS-181; Homo sapiens [Vymetalova 2016]
- BS-181 (only inhibits CDK2 at concentrations lower than 1 mM, with CDK2 being inhibited 35fold less potently than CDK7); Homo sapiens [Ali 2009]
- Butyrolactone (0.01 mM); Rattus norvegicus [Hsiao 2008]
- butyrolactone-1; Homo sapiens [VanderWel 2005]
- CDK inhibitory proteins (members of the family of CDK inhibitory proteins, e.g. INK4 proteins, overview, CKIs may play a role as regulators in neointimal hyperplasia); Homo sapiens, Mus musculus, Rattus norvegicus [Andres 2004]
- CDK1 inhibitor III (i.e. ethyl(6-hydroxy-4-phenylbenzo[4,5]furo[2,3-b])pyridine-3-carboxylate, inhibition of IE63 protein phosphorylation at Ser224 leads to exclusive localization of IE63 protein in the host nucleus); Chlorocebus aethiops [Habran 2005]

References:
[Bain 2003] Bain, J.; McLauchlan, H.; Elliott, M.; Cohen, P. The specificities of protein kinase inhibitors: an update (2003), Biochem. J., 371, 199-204.
[Andres 2004] Andres, V. Control of vascular cell proliferation and migration by cyclin-dependent kinase signalling: new perspectives and therapeutic potential (2004), Cardiovasc. Res., 63, 11-21.
[Furet 2003] Furet, P. X-ray crystallographic studies of CDK2, a basis for cyclin-dependent kinase inhibitor design in anti-cancer drug research (2003), Curr. Med. Chem. Anticancer Agents, 3, 15-23.
[Habran 2005] Habran, L.; Bontems, S.; Di Valentin, E.; Sadzot-Delvaux, C.; Piette, J. Varicella-Zoster Virus IE63 Protein Phosphorylation by Roscovitine-sensitive Cyclin-dependent Kinases Modulates Its Cellular Localization and Activity (2005), J. Biol. Chem., 280, 29135-29143.
[VanderWel 2005] VanderWel, S.N.; Harvey, P.J.; McNamara, D.J.; Repine, J.T.; Keller, P.R.; Quin, J.3rd.; Booth, R.J.; Elliott, W.L.; Dobrusin, E.M.; Fry, D.W.; Toogood, P.L. Pyrido[2,3-d]pyrimidin-7-ones as specific inhibitors of cyclin-dependent kinase 4 (2005), J. Med. Chem., 48, 2371-2387.
[Brana 2005] Brana, M.F.; Cacho, M.; Garcia, M.L.; Mayoral, E.P.; Lopez, B.; de Pascual-Teresa, B.; Ramos, A.; Acero, N.; Llinares, F.; Munoz-Mingarro, D.; Lozach, O.; Meijer, L. Pyrazolo[3,4-c]pyridazines as novel and selective inhibitors of cyclin-dependent kinases (2005), J. Med. Chem., 48, 6843-6854.
[Lu 2005] Lu, H.; Chang, D.J.; Baratte, B.; Meijer, L.; Schulze-Gahmen, U. Crystal structure of a human cyclin-dependent kinase 6 complex with a flavonol inhibitor, fisetin (2005), J. Med. Chem., 48, 737-743.
[Gompel 2004] Gompel, M.; Soulie, C.; Ceballos-Picot, I.; Meijer, L. Expression and activity of cyclin-dependent kinases and glycogen synthase kinase-3 during NT2 neuronal differentiation (2004), Neurosignals, 13, 134-143.
[Larochelle 2007] Larochelle, S.; Merrick, K.A.; Terret, M.E.; Wohlbold, L.; Barboza, N.M.; Zhang, C.; Shokat, K.M.; Jallepalli, P.V.; Fisher, R.P. Requirements for Cdk7 in the assembly of Cdk1/cyclin B and activation of Cdk2 revealed by chemical genetics in human cells (2007), Mol. Cell, 25, 839-850.
[Liu 2008] Liu, M.; Choi, S.; Cuny, G.D.; Ding, K.; Dobson, B.C.; Glicksman, M.A.; Auerbach, K.; Stein, R.L. Kinetic studies of Cdk5/p25 kinase: phosphorylation of tau and complex inhibition by two prototype inhibitors (2008), Biochemistry, 47, 8367-8377.
[Chen 2007] Chen, S.; Chen, L.; Le, N.T.; Zhao, C.; Sidduri, A.; Lou, J.P.; Michoud, C.; Portland, L.; Jackson, N.; Liu, J.J.; Konzelmann, F.; Chi, F.; Tovar, C.; Xiang, Q.; Chen, Y.; Wen, Y.; Vassilev, L.T. Synthesis and activity of quinolinyl-methylene-thiazolinones as potent and selective cyclin-dependent kinase 1 inhibitors (2007), Bioorg. Med. Chem. Lett., 17, 2134-2138.
[Lee 2008] Lee, J.; Choi, H.; Kim, K.H.; Jeong, S.; Park, J.W.; Baek, C.S.; Lee, S.H. Synthesis and biological evaluation of 3,5-diaminoindazoles as cyclin-dependent kinase inhibitors (2008), Bioorg. Med. Chem. Lett., 18, 2292-2295.
[Finlay 2008] Finlay, M.R.; Acton, D.G.; Andrews, D.M.; Barker, A.J.; Dennis, M.; Fisher, E.; Graham, M.A.; Green, C.P.; Heaton, D.W.; Karoutchi, G.; Loddick, S.A.; Morgentin, R.; Roberts, A.; Tucker, J.A.; Weir, H.M. Imidazole piperazines: SAR and development of a potent class of cyclin-dependent kinase inhibitors with a novel binding mode (2008), Bioorg. Med. Chem. Lett., 18, 4442-4446.
[Anderson 2008] Anderson, M.; Andrews, D.M.; Barker, A.J.; Brassington, C.A.; Breed, J.; Byth, K.F.; Culshaw, J.D.; Finlay, M.R.; Fisher, E.; McMiken, H.H.; Green, C.P.; Heaton, D.W.; Nash, I.A.; Newcombe, N.J.; Oakes, S.E.; Pauptit, R.A.; Roberts, A.; Stanway, J.J.; Thomas, A.P.; Tucker, J.A.; Walker, M.; Weir, H.M. Imidazoles: SAR and development of a potent class of cyclin-dependent kinase inhibitors (2008), Bioorg. Med. Chem. Lett., 18, 5487-5492.
[Hsiao 2008] Hsiao, Y.H.; Chen, P.S.; Yeh, S.H.; Lin, C.H.; Gean, P.W. N-acetylcysteine prevents beta-amyloid toxicity by a stimulatory effect on p35/cyclin-dependent kinase 5 activity in cultured cortical neurons (2008), J. Neurosci. Res., 86, 2685-2695.
[Marchetti 2007] Marchetti, F.; Sayle, K.L.; Bentley, J.; Clegg, W.; Curtin, N.J.; Endicott, J.A.; Golding, B.T.; Griffin, R.J.; Haggerty, K.; Harrington, R.W.; Mesguiche, V.; Newell, D.R.; Noble, M.E.; Parsons, R.J.; Pratt, D.J.; Wang, L.Z.; Hardcastle, I.R. Structure-based design of 2-arylamino-4-cyclohexylmethoxy-5-nitroso-6-aminopyrimidine inhibitors of cyclin-dependent kinase 2 (2007), Org. Biomol. Chem., 5, 1577-1585.
[BRENDA reference 695204] BRENDA reference 695204 
[Wang 2008a] Wang, S.; Fischer, P.M. Cyclin-dependent kinase 9: a key transcriptional regulator and potential drug target in oncology, virology and cardiology (2008), Trends Pharmacol. Sci., 29, 302-313.
[Leitch 2009] Leitch, A.E.; Haslett, C.; Rossi, A.G. Cyclin-dependent kinase inhibitor drugs as potential novel anti-inflammatory and pro-resolution agents (2009), Br. J. Pharmacol., 158, 1004-1016.
[Ali 2009] Ali, S.; Heathcote, D.A.; Kroll, S.H.; Jogalekar, A.S.; Scheiper, B.; Patel, H.; Brackow, J.; Siwicka, A.; Fuchter, M.J.; Periyasamy, M.; Tolhurst, R.S.; Kanneganti, S.K.; Snyder, J.P.; Liotta, D.C.; Aboagye, E.O.; Barrett, A.G.; Coombes, R.C. The development of a selective cyclin-dependent kinase inhibitor that shows antitumor activity (2009), Cancer Res., 69, 6208-6215.
[Mohapatra 2009] Mohapatra, S.; Chu, B.; Zhao, X.; Djeu, J.; Cheng, J.Q.; Pledger, W.J. Apoptosis of metastatic prostate cancer cells by a combination of cyclin-dependent kinase and AKT inhibitors (2009), Int. J. Biochem. Cell Biol., 41, 595-602.
[Ivanov 2008] Ivanov, A.; Tyzio, R.; Zilberter, Y.; Ben-Ari, Y. (R)-roscovitine, a cyclin-dependent kinase inhibitor, enhances tonic GABA inhibition in rat hippocampus (2008), Neuroscience, 156, 277-288.
[Malmstroem 2012] Malmstroem, J.; Viklund, J.; Slivo, C.; Costa, A.; Maudet, M.; Sandelin, C.; Hiller, G.; Olsson, L.L.; Aagaard, A.; Geschwindner, S.; Xue, Y.; Vasaenge, M. Synthesis and structure-activity relationship of 4-(1,3-benzothiazol-2-yl)-thiophene-2-sulfonamides as cyclin-dependent kinase 5 (cdk5)/p25 inhibitors (2012), Bioorg. Med. Chem. Lett., 22, 5919-5923.
[Leitch 2012] Leitch, A.E.; Lucas, C.D.; Marwick, J.A.; Duffin, R.; Haslett, C.; Rossi, A.G. Cyclin-dependent kinases 7 and 9 specifically regulate neutrophil transcription and their inhibition drives apoptosis to promote resolution of inflammation (2012), Cell Death Differ., 19, 1950-1961.
[Flores 2010] Flores, O.; Wang, Z.; Knudsen, K.E.; Burnstein, K.L. Nuclear targeting of cyclin-dependent kinase 2 reveals essential roles of cyclin-dependent kinase 2 localization and cyclin E in vitamin D-mediated growth inhibition (2010), Endocrinology, 151, 896-908.
[Ngompaza-Diarra 2012] Ngompaza-Diarra, J.; Bettayeb, K.; Gresh, N.; Meijer, L.; Oumata, N. Synthesis and biological evaluation of selective and potent cyclin-dependent kinase inhibitors (2012), Eur. J. Med. Chem., 56, 210-216.
[Traquandi 2010] Traquandi, G.; Ciomei, M.; Ballinari, D.; Casale, E.; Colombo, N.; Croci, V.; Fiorentini, F.; Isacchi, A.; Longo, A.; Mercurio, C.; Panzeri, A.; Pastori, W.; Pevarello, P.; Volpi, D.; Roussel, P.; Vulpetti, A.; Brasca, M.G. Identification of potent pyrazolo[4,3-h]quinazoline-3-carboxamides as multi-cyclin-dependent kinase inhibitors (2010), J. Med. Chem., 53, 2171-2187.
[Harashima 2016] Harashima, H.; Dissmeyer, N.; Hammann, P.; Nomura, Y.; Kramer, K.; Nakagami, H.; Schnittger, A. Modulation of plant growth in vivo and identification of kinase substrates using an analog-sensitive variant of cyclin-dependent kinase A;1 (2016), BMC Plant Biol., 16, 209.
[Albert 2014] Albert, T.K.; Rigault, C.; Eickhoff, J.; Baumgart, K.; Antrecht, C.; Klebl, B.; Mittler, G.; Meisterernst, M. Characterization of molecular and cellular functions of the cyclin-dependent kinase CDK9 using a novel specific inhibitor (2014), Br. J. Pharmacol., 171, 55-68.
[Vymetalova 2016] Vymetalova, L.; Havlicek, L.; Sturc, A.; Skraskova, Z.; Jorda, R.; Pospisil, T.; Strnad, M.; Krystof, V. 5-Substituted 3-isopropyl-7-[4-(2-pyridyl)benzyl]amino-1(2)H-pyrazolo[4,3-d]pyrimidines with anti-proliferative activity as potent and selective inhibitors of cyclin-dependent kinases (2016), Eur. J. Med. Chem., 110, 291-301.
[Talapati 2020] Talapati, S.; Nataraj, V.; Pothuganti, M.; Gore, S.; Ramachandra, M.; Antony, T.; More, S.; Krishnamurthy, N. Structure of cyclin-dependent kinase 2 (CDK2) in complex with the specific and potent inhibitor CVT-313 (2020), Acta Crystallogr. Sect. F, 76, 350-356 .